Left side:
- isopentadecanoyl-CoA [isopentadecanoyl-CoA(4−)]: CHEBI:70827; formula C36H60N7O17P3S, charge -4; SMILES CC(C)CCCCCCCCCCCC(=O)SCCNC(=O)CCNC(=O)[C@H](O)C(C)(C)COP(=O)([O-])OP(=O)([O-])OC[C@H]1O[C@@H](n2cnc3c(N)ncnc32)[C@H](O)[C@@H]1OP(=O)([O-])[O-]
- malonyl-CoA [malonyl-CoA(5−)]: CHEBI:57384; formula C24H33N7O19P3S, charge -5; SMILES CC(C)(COP(=O)([O-])OP(=O)([O-])OC[C@H]1O[C@@H](n2cnc3c(N)ncnc32)[C@H](O)[C@@H]1OP(=O)([O-])[O-])[C@@H](O)C(=O)NCCC(=O)NCCSC(=O)CC(=O)[O-]
- H(+) [hydron]: CHEBI:15378; formula H, charge 1; SMILES [H+]
Right side:
- 3-oxoisoheptadecanoyl-CoA [3-oxoisoheptadecanoyl-CoA(4−)]: CHEBI:71445; formula C38H62N7O18P3S, charge -4; SMILES CC(C)CCCCCCCCCCCC(=O)CC(=O)SCCNC(=O)CCNC(=O)[C@H](O)C(C)(C)COP(=O)([O-])OP(=O)([O-])OC[C@H]1O[C@@H](n2cnc3c(N)ncnc32)[C@H](O)[C@@H]1OP(=O)([O-])[O-]
- CO2 [carbon dioxide]: CHEBI:16526; formula CO2, charge 0; SMILES O=C=O
- CoA [coenzyme A(4−)]: CHEBI:57287; formula C21H32N7O16P3S, charge -4; SMILES CC(C)(COP(=O)([O-])OP(=O)([O-])OC[C@H]1O[C@@H](n2cnc3c(N)ncnc32)[C@H](O)[C@@H]1OP(=O)([O-])[O-])[C@@H](O)C(=O)NCCC(=O)NCCS
Reaction SMILES (left to right): CC(C)CCCCCCCCCCCC(=O)SCCNC(=O)CCNC(=O)[C@H](O)C(C)(C)COP(=O)([O-])OP(=O)([O-])OC[C@H]1O[C@@H](N2C=NC3=C2N=CN=C3N)[C@H](O)[C@@H]1OP(=O)([O-])[O-].CC(C)(COP(=O)([O-])OP(=O)([O-])OC[C@H]1O[C@@H](N2C=NC3=C2N=CN=C3N)[C@H](O)[C@@H]1OP(=O)([O-])[O-])[C@@H](O)C(=O)NCCC(=O)NCCSC(=O)CC(=O)[O-].[H+]>>CC(C)CCCCCCCCCCCC(=O)CC(=O)SCCNC(=O)CCNC(=O)[C@H](O)C(C)(C)COP(=O)([O-])OP(=O)([O-])OC[C@H]1O[C@@H](N2C=NC3=C2N=CN=C3N)[C@H](O)[C@@H]1OP(=O)([O-])[O-].O=C=O.CC(C)(COP(=O)([O-])OP(=O)([O-])OC[C@H]1O[C@@H](N2C=NC3=C2N=CN=C3N)[C@H](O)[C@@H]1OP(=O)([O-])[O-])[C@@H](O)C(=O)NCCC(=O)NCCS
Status: approved, chemically balanced.

Enzymes curated in Swiss-Prot (2 proteins, 1 organisms):
- Caenorhabditis elegans: elo-5, Long chain fatty acid elongase 5 (Q20300; physiological direction left-to-right; experimental; PMID:15340492); elo-6, Long chain fatty acid elongase 6 (Q20303; physiological direction left-to-right; experimental; PMID:15340492)

Literature: PMID:15340492

These participants make up RHEA:35335: isopentadecanoyl-CoA + malonyl-CoA + H(+) = 3-oxoisoheptadecanoyl-CoA + CO2 + CoA
Specific form of: an acyl-CoA + malonyl-CoA + H(+) = a 3-oxoacyl-CoA + CO2 + CoA (RHEA:50252)
